A drug

[Properties]
  Formula: C29H50O
  Exact mass: 414.3862
  Mol weight: 414.71

[Efficacy]
  Antihyperlipidemic

The drug described above: beta-Sitosterol
KEGG drug D08518
Also called: Harzol (TN)

[Comment]
  Same as: C01753

[Cross-references]
  CAS: 83-46-5
  PubChem: 96025203
  LigandBox: D08518
  NIKKAJI: J4.633G
